kanglemycin A, kanglemycin V1, kanglemycin V2 biosynthetic gene cluster from Amycolatopsis vancoresmycina (MIBiG BGC0002009)

Organism: Amycolatopsis vancoresmycina (NCBI taxon 208444)
Biosynthetic class: PKS
Locus: NZ_JNYY01000005.1, positions 420871-518113
Annotation: completeness unknown, quality questionable.

Compounds
- kanglemycin A: bioactivity: antibacterial
- kanglemycin V1: bioactivity: antibacterial
- kanglemycin V2: bioactivity: antibacterial

Genes, in cluster order
- OO60_RS14025 (WP_003071771.1; 404 aa, - strand): helix-turn-helix transcriptional regulator. predicted role: regulatory
- OO60_RS14030 (WP_003071773.1; 149 aa, - strand): type II 3-dehydroquinate dehydratase. EC 4.2.1.10
- OO60_RS14035 (WP_003071775.1; 419 aa, + strand): cytochrome P450. predicted role: biosynthetic, additional; domains p450
- OO60_RS14040 (WP_003071776.1; 303 aa, - strand): transketolase. predicted role: biosynthetic, additional
- OO60_RS14045 (WP_003071778.1; 231 aa, - strand): thiamine pyrophosphate-dependent enzyme. predicted role: biosynthetic, additional; domains TPP_enzyme_C
- OO60_RS14050 (WP_003071780.1; 422 aa, + strand): cytochrome P450. predicted role: biosynthetic, additional; domains p450
- OO60_RS14055 (WP_003071782.1; 245 aa, + strand): alpha/beta fold hydrolase. predicted role: biosynthetic, additional; domain order Thioesterase
- OO60_RS14060 (WP_033261516.1; 401 aa, + strand): acyltransferase
- OO60_RS14065 (WP_003071786.1; 484 aa, + strand): bifunctional 3-(3-hydroxy-phenyl)propionate/3-hydroxycinnamic acid hydroxylase. predicted role: biosynthetic, additional
- OO60_RS14070 (WP_003071788.1; 344 aa, - strand): CoA transferase. predicted role: biosynthetic, additional; EC 2.8.3.-
- OO60_RS14075 (WP_003071791.1; 131 aa, - strand): cobalamin B12-binding domain-containing protein
- OO60_RS14080 (WP_033261449.1; 525 aa, - strand): methylmalonyl-CoA mutase family protein
- OO60_RS14085 (WP_003071800.1; 594 aa, - strand): ABC transporter ATP-binding protein. predicted role: transport
- OO60_RS14090 (WP_051767685.1; 589 aa, - strand): ABC transporter ATP-binding protein. predicted role: transport
- OO60_RS14095 (WP_244885523.1; 659 aa, + strand): multicopper oxidase domain-containing protein
- OO60_RS14100 (WP_004562633.1; 531 aa, - strand): acyl-CoA carboxylase subunit beta. predicted role: biosynthetic, additional; EC 6.-.-.-
- OO60_RS14105 (WP_004562634.1; 421 aa, - strand): cytochrome P450. predicted role: biosynthetic, additional; domains p450
- OO60_RS14110 (WP_004562636.1; 388 aa, - strand): cytochrome P450. predicted role: biosynthetic, additional; domains p450
- OO60_RS14115 (WP_004562638.1; 474 aa, + strand): NDP-hexose 2,3-dehydratase family protein
- OO60_RS14120 (WP_004562640.1; 383 aa, + strand): glycosyltransferase. predicted role: biosynthetic, additional; domains MGT
- OO60_RS14125 (WP_004562641.1; 326 aa, + strand): 5'/3'-nucleotidase SurE. EC 3.1.3.5
- OO60_RS14130 (WP_004562642.1; 255 aa, - strand): TylF/MycF/NovP-related O-methyltransferase. EC 2.1.1.-
- OO60_RS14135 (WP_004562643.1; 353 aa, - strand): aldo/keto reductase. predicted role: biosynthetic, additional
- OO60_RS14140 (WP_004562644.1; 253 aa, - strand): NAD-dependent epimerase/dehydratase family protein. predicted role: biosynthetic, additional
- OO60_RS14145 (WP_156081305.1; 1070 aa, - strand): S41 family peptidase. predicted role: biosynthetic, additional; domains Peptidase_S41
- OO60_RS14150 (WP_003062297.1; 398 aa, + strand): cytochrome P450. predicted role: biosynthetic, additional; domains p450
- OO60_RS14155 (WP_003062299.1; 294 aa, - strand): ROK family protein. predicted role: other
- OO60_RS14160 (WP_003062302.1; 232 aa, - strand): HAD-IA family hydrolase. predicted role: biosynthetic, additional
- OO60_RS14165 (WP_033261451.1; 357 aa, - strand): Gfo/Idh/MocA family oxidoreductase. predicted role: biosynthetic, additional
- rifK (OO60_RS14170, WP_003062304.1; 386 aa, - strand): 3-amino-5-hydroxybenzoate synthase. predicted role: biosynthetic, additional; domain order Aminotran_1_2; EC 4.2.1.144
- OO60_RS46435 (WP_155848838.1; 68 aa, - strand): hypothetical protein
- OO60_RS14175 (WP_033261524.1; 262 aa, - strand): shikimate dehydrogenase. predicted role: biosynthetic, additional; domains ThiF
- OO60_RS14180 (WP_004559804.1; 418 aa, - strand): 3-deoxy-7-phosphoheptulonate synthase. EC 2.5.1.54
- OO60_RS14185 (WP_004559805.1; 351 aa, - strand): 3-dehydroquinate synthase family protein. predicted role: biosynthetic, additional; domains DHQ_synthase; EC 4.2.3.-
- OO60_RS14190 (WP_004559806.1; 62 aa, - strand): hypothetical protein
- OO60_RS14195 (WP_004559807.1; 258 aa, - strand): arylamine N-acetyltransferase
- OO60_RS14200 (WP_033261452.1; 3448 aa, - strand): type I polyketide synthase. predicted role: biosynthetic; domain order PKS_Docking_Nterm - PKS_KS(Modular-KS) - PKS_AT - PKS_DH - PKS_KR - PKS_PP - PKS_KS(Modular-KS) - PKS_AT - PKS_DH - PKS_KR - PKS_PP
- OO60_RS14205 (WP_240490790.1; 1784 aa, - strand): type I polyketide synthase. predicted role: biosynthetic; domain order PKS_KS(Modular-KS) - PKS_AT - PKS_DH - PKS_KR - PKS_PP - PKS_Docking_Cterm
- OO60_RS14210 (WP_033261453.1; 1807 aa, - strand): type I polyketide synthase. predicted role: biosynthetic; domain order PKS_KS(Modular-KS) - PKS_AT - PKS_DH - PKS_KR - ACP - PKS_Docking_Cterm
- OO60_RS14215 (WP_033261454.1; 5055 aa, - strand): type I polyketide synthase. predicted role: biosynthetic; domain order PKS_KS(Modular-KS) - PKS_AT - PKS_DH - PKS_KR - PKS_PP - PKS_KS(Modular-KS) - PKS_AT - PKS_DH - PKS_KR - ACP - PKS_KS(Modular-KS) - PKS_AT - PKS_DH - PKS_KR - PKS_PP
- OO60_RS14220 (WP_003060229.1; 4750 aa, - strand): type I polyketide synthase. predicted role: biosynthetic; domain order CAL_domain - ACP - PKS_KS(Modular-KS) - PKS_AT - PKS_DH - PKS_KR - ACP - PKS_KS(Modular-KS) - PKS_AT - ACP - PKS_KS(Modular-KS) - PKS_AT - PKS_KR - PKS_PP - PKS_Docking_Cterm
- OO60_RS14225 (WP_003060232.1; 396 aa, - strand): cytochrome P450. predicted role: biosynthetic, additional; domains p450
- OO60_RS14230 (WP_033261526.1; 71 aa, - strand): DUF5988 family protein
- OO60_RS14235 (WP_003060236.1; 255 aa, - strand): Gfo/Idh/MocA family oxidoreductase
- OO60_RS14240 (WP_240490590.1; 330 aa, - strand): Gfo/Idh/MocA family oxidoreductase. predicted role: biosynthetic, additional

References: doi:10.1016/j.molcel.2018.08.028, PMID 30297823